Potential relationships among nine candidate genes (plus ga20ox) and their functions in inflorescence development
Semiautomated Feature Extraction from RGB Images for Sorghum Panicle Architecture GWAS. Yan Zhou, et al. Plant Physiol. 2019 Jan;179(1):24-37. PMC6324233, F7

Potential relationships among nine candidate genes (plus ga20ox) and their functions in inflorescence development. Kn1 is a key regulator of floral transition (; ) that is essential for meristem maintenance and is involved in the initiation of spikelet and floral meristems in rice and maize (; ). Analyses of maize mutants demonstrate that Kn1 regulates the cytokinin (CK) pathway, perhaps via interactions with Td1, a suppressor of the WUS gene (; ). Kn1 also participates in regulating GA levels in the SAM through ga20ox and various KNOTTED1-like homeobox proteins (). In sorghum, the expression of Kn1 is strongly correlated with DCL-3, which is involved in the production of 24-nucleotide siRNAs that target genes (e.g. ga20ox) involved in homeostasis of the GA and brassinosteroid pathways to alter branch meristems in rice (). In addition, GWAS on panicle area identified one WUS-related homeobox transcription factor, DWT1, which in rice is associated with GA signaling, participates in panicle meristem elongation, and is potentially downstream of ga20ox (). In maize, tsh4 regulates the establishment of lateral meristem boundaries followed by meristem initiation and is regulated via the expression of Kn1 and Bd1 (). In rice and maize, Kn1 participates in spikelet meristem initiation and floral meristem initiation, which are positively regulated by Bd1 and MADS3 (; ; ).
